A human disease entry

## Genes
* COL2A1 (collagen type II alpha 1 chain)

## Pathways
* PI3K-Akt signaling pathway (hsa04151)
* Integrin signaling (hsa04518)
* Focal adhesion (hsa04510)
* ECM-receptor interaction (hsa04512)

## Networks
* Integrin signaling (nt06548)

Name of this disease: Kniest dysplasia
KEGG disease H02070
Category: Congenital malformation

Kniest dysplasia is an autosomal dominant chondrodysplasia that results from mutations in the type II collagen gene, COL2A1. Characteristics of the disorder include a short trunk and extremities, mid-face hypoplasia, cleft palate, myopia, retinal detachment, and hearing loss.

## Parent group
* Type II collagenopathies

## Classification
* Human diseases in ICD-11 classification > 20 Developmental anomalies > Multiple developmental anomalies or syndromes > LD24  Syndromes with skeletal anomalies as a major feature
* Pathway-based classification of diseases > Cellular processes > nt06548  Integrin signaling

## Cross-references
* ICD-11: LD24.3
* MeSH: C537207
* OMIM: 156550

## References
* Mortier GR et al. A radiographic, morphologic, biochemical and molecular analysis of a case of achondrogenesis type II resulting from substitution for a glycine residue (Gly691-->Arg) in the type II collagen trimer. Hum Mol Genet 4:285-8 (1995) PMID:7757081
* Wilkin DJ et al. A single amino acid substitution (G103D) in the type II collagen triple helix produces Kniest dysplasia. Hum Mol Genet 3:1999-2003 (1994) PMID:7874117
